Organism: Homo sapiens

Complexes listed under this subunit:
1. [this subunit] x4 [PDB; PDB:7d2g, PDB:7d2h, PDB:7d2e]

Subunit: PPFIA2